NUDT10 (Homo sapiens): relations recorded in Comparative Toxicogenomics Database
This database curates links between chemicals and genes. Its gene-to-gene pairs are inferred by rule, often only because both genes are linked to the same chemical, so the cited papers may not show a direct effect.

NUDT10 catalyses a step that follows the step catalysed by NUDT11 [PMID 9822604, 10419486, 10585413, 10777568, 12105228, 12121577].
NUDT10 catalyses a step that precedes the step catalysed by NUDT11 [PMID 9822604, 10419486, 10585413, 10777568, 12105228, 12121577].
NUDT10 changes the state of ALDH1A1 [PMID 10609638, 12121577].
NUDT10 controls consumption of P(1),P(4)-bis(5'-guanosyl) tetraphosphate [PMID 12121577]; P(1),P(5)-bis(5'-adenosyl) pentaphosphate [PMID 12121577]; P(1),P(6)-bis(5'-adenosyl)hexaphosphate [PMID 12121577]; adenosine 5'-tetraphosphate [PMID 12121577].
NUDT10 controls production of adenosine 5'-(hexahydrogen pentaphosphate) [PMID 12121577]; adenosine 5'-monophosphate [PMID 12121577]; adenosine 5'-tetraphosphate [PMID 12121577].
NUDT10 has its state changed by ABCC1 [PMID 12018890, 23052202, 26598702]; AQP9 [PMID 15336539, 16968895, 19100828, 23563754, 25953102, 26598702]; CSF3 [PMID 22940758, 26598702]; OGA; SLC2A1 [PMID 17064664, 26598702].
NUDT10 is affected by 8-Br-cAMP [PMID 22079614]; Arsenic Trioxide [PMID 26598702]; CGP 52608 [PMID 28238834]; N(alpha)-methyl-L-tryptophan [PMID 31054353]; benzo[a]pyrene [PMID 27901495, 32234424]; bis(2-ethylhexyl) phthalate [PMID 31163220]; clozapine [PMID 34122009]; enzyme inhibitor [PMID 23301498]; kojic acid [PMID 16595896]; manganese(II) chloride [PMID 12121577]; silicon dioxide [PMID 23806026]; sunitinib [PMID 31533062].
NUDT10 is in a complex with RORA.